Riboflavin metabolism in Rhodotorula toruloides
Subsystem of rhto, a genome-scale metabolic model of Rhodotorula toruloides. It holds 12 reactions and 10 genes.

- D-ribulose 5-phosphate => 2-hydroxy-3-oxobutyl phosphate + formate + H+ in the cytoplasm. 3,4-dihydroxy-2-butanone-4-phosphate synthase (EC 4.1.99.12), encoded by RHTO_05534. Included by getModelFromHomology
- 2-hydroxy-3-oxobutyl phosphate + 5-amino-6-(D-ribitylamino)uracil => 6,7-dimethyl-8-(1-D-ribityl)lumazine + 2 H2O + phosphate in the cytoplasm. riboflavin synthase (EC 2.5.1.78), encoded by RHTO_04229. Included by getModelFromHomology
- 2 6,7-dimethyl-8-(1-D-ribityl)lumazine => 5-amino-6-(D-ribitylamino)uracil + riboflavin in the cytoplasm. riboflavin synthase (EC 2.5.1.9), encoded by RHTO_04903. Included by getModelFromHomology
- ATP + riboflavin => ADP + FMN + H+ in the cytoplasm. riboflavin kinase (EC 2.7.1.26), encoded by RHTO_01320. Included by getModelFromHomology
- ATP + FMN + H+ => diphosphate + FAD in the cytoplasm. FMN adenylyltransferase (EC 2.7.7.2), encoded by RHTO_00614. Included by getModelFromHomology
- FMN + H2O => phosphate + riboflavin in the extracellular. acid phosphatase (secreted) (EC 3.1.3.2), encoded by RHTO_00655. Included by getModelFromHomology
- GTP + 3 H2O => 2,5-diamino-4-hydroxy-6-(5-phosphoribosylamino)pyrimidine + diphosphate + formate + 2 H+ in the cytoplasm. GTP cyclohydrolase II (EC 3.5.4.25), encoded by RHTO_04953. Included by getModelFromHomology
- 2,5-diamino-4-hydroxy-6-(5-phosphoribosylamino)pyrimidine + H+ + NADPH => 2,5-diamino-6-(5-phosphono)ribitylamino-4(3H)-pyrimidinone + NADP(+) in the cytoplasm. 2,5-diamino-6-ribosylamino-4(3H)-pyrimidinone 5'-phosphate reductase (NADPH) (EC 1.1.1.302), encoded by RHTO_04544. Included by getModelFromHomology
- 2,5-diamino-6-(5-phosphono)ribitylamino-4(3H)-pyrimidinone + H+ + H2O => 5-amino-6-(5-phosphoribitylamino)uracil + ammonium in the cytoplasm. 2,5-diamino-6-ribitylamino-4(3H)-pyrimidinone 5'-phosphate deaminase (EC 3.5.4.26, 5.4.99.28), encoded by RHTO_05066. Included by getModelFromHomology
- ATP + riboflavin => ADP + FMN + H+ in the mitochondrion. riboflavin kinase (EC 2.7.1.26), encoded by RHTO_01320. Included by getModelFromHomology
- 2 H2O + TDP => H+ + 2 phosphate + thiamine in the extracellular. thiamin diphosphatase (EC 3.1.3.2), encoded by RHTO_07522. Identified from homology, manual curation
- H2O + TMP => phosphate + thiamine in the extracellular. thiamin phosphatase (EC 3.1.3.2), encoded by RHTO_07522. Identified from homology, manual curation